ModelSEED biochemistry: EC 3.6.1 (part 4 of 4)

299 reactions.

5'-Benzoylphosphoadenosine benzoylhydrolase (rxn01036): H2O + 5'-Benzoylphosphoadenosine => AMP + 2 H+ + Benzoate. EC 3.6.1.20; KEGG R01423; also called 5'-Benzoylphosphoadenosine acylhydrolase
5'-butyrylphosphoinosine butyrylhydrolase (rxn01238): H2O + 5'-Butyrylphosphoinosine => 2 H+ + IMP + Butyrate. EC 3.6.1.20; KEGG R01690; also called 5'-butyrylphosphoinosine acylhydrolase
5'-Acylphosphoadenosine acylhydrolase (rxn05855): H2O + 5'-Acylphosphoadenosine <=> AMP + Carboxylic acid + H+. EC 3.6.1.20; KEGG R00542
5'-acylphosphoadenosine hydrolase (rxn18966): H2O + CPD-608 <=> AMP + H+ + Carboxylates. EC 3.6.1.20; MetaCyc 5-ACYLPHOSPHOADENOSINE-HYDROLASE-RXN; also called 5'-acylphosphoadenosine acylhydrolase; 5-phosphoadenosine hydrolase
ADP-glucose Glucose-1-phosphohydrolase (rxn00697): H2O + ADPglucose => AMP + 2 H+ + Glucose-1-phosphate. EC 3.6.1.21; dG'0 -2.8 +/- 0.0 kcal/mol (openTECR); KEGG R00951; MetaCyc ADPSUGPPHOSPHAT-RXN, RXN-10770; also called ADPglucose sugarphosphohydrolase
GDPglucose sugarphosphohydrolase (rxn00919): H2O + GDP-glucose => 2 H+ + Glucose-1-phosphate + GMP. EC 3.6.1.21; dG'0 -10.1 +/- 1.6 kcal/mol (dGPredictor); KEGG R01233; Rhea 62176, 62177, 62178, 62179
R01885 (rxn01375): H2O + ADPribose => AMP + 2 H+ + Ribose 1-phosphate. EC 3.6.1.21; dG'0 -5.0 +/- 1.8 kcal/mol (dGPredictor); KEGG R01885; MetaCyc RXN-10763
ADPmannose sugarphosphohydrolase (rxn01936): H2O + ADP-mannose => AMP + 2 H+ + D-Mannose1-phosphate. EC 3.6.1.21; dG'0 -2.8 +/- 0.0 kcal/mol (openTECR); KEGG R02677
ADP-sugar sugarphosphohydrolase (rxn06414): H2O + ADP-sugar <=> AMP + beta-L-Aldose 1-phosphate. EC 3.6.1.21; KEGG R03570; not balanced as written (MI:C:6/H:10/O:5/R:-1|CI:-1)
adenosine diphosphosugar pyrophosphatase (rxn19078): H2O + ADP-SUGARS <=> AMP + H+ + Alpha-D-aldose-1-phosphates. EC 3.6.1.21; MetaCyc ADPSUGPPHOSPHAT-RXN; also called ADP-sugar diphosphatase; ADP-sugar pyrophosphatase; ADP-sugar sugarphosphohydrolase
RXN-10763.d (rxn28163): H2O + ADPribose => AMP + 2 H+ + Ribose 1-phosphate. EC 3.6.1.21; dG'0 -5.0 +/- 1.8 kcal/mol (dGPredictor); KEGG R01885; MetaCyc RXN-10763; obsolete duplicate of rxn01375
ADP-glucose Glucose-1-phosphohydrolase (rxn33331): H2O + ADPglucose => AMP + 2 H+ + Glucose-1-phosphate. EC 3.6.1.21; dG'0 -2.8 +/- 0.0 kcal/mol (openTECR); KEGG R00951; MetaCyc ADPSUGPPHOSPHAT-RXN, RXN-10770; also called ADPglucose sugarphosphohydrolase; obsolete duplicate of rxn00697
NAD+ phosphohydrolase (rxn00076): H2O + NAD => AMP + 2 H+ + Nicotinamide ribonucleotide. EC 3.6.1.22, 3.6.1.9; dG'0 -10.3 +/- 1.8 kcal/mol (dGPredictor); KEGG R00103; MetaCyc NADPYROPHOSPHAT-RXN; BiGG NADDP, NADDPe, NADDPp; Rhea 11800, 11801, 11802, 11803; also called NAD diphosphatase; NAD+ diphosphatase; NADH pyrophosphatase; NADP pyrophosphatase
Deamino-NAD+ nucleotidohydrolase (rxn02154): H2O + Deamido-NAD => AMP + 2 H+ + Nicotinate ribonucleotide. EC 3.6.1.22, 3.6.1.9; dG'0 -7.9 +/- 1.8 kcal/mol (dGPredictor); KEGG R03004
NADP pyrophosphatase (rxn20269): H2O + NAD => AMP + 2 H+ + Nicotinamide ribonucleotide. EC 3.6.1.22, 3.6.1.9; dG'0 -10.3 +/- 1.8 kcal/mol (dGPredictor); KEGG R00103; MetaCyc NADPYROPHOSPHAT-RXN; BiGG NADDP, NADDPe, NADDPp; Rhea 11800, 11801, 11802, 11803; also called NAD diphosphatase; NAD+ diphosphatase; NAD+ phosphohydrolase; NADH pyrophosphatase; obsolete duplicate of rxn00076, rxn30410, rxn33290, rxn38181
RXN0-4401.c (rxn26081): H2O + NADH => AMP + 2 H+ + NMNH. EC 3.6.1.22, 3.6.1.9; dG'0 -10.3 +/- 1.8 kcal/mol (dGPredictor); MetaCyc RXN0-4401; Rhea 48868, 48869, 48870, 48871
NAD diphosphatase, peroxisomal (rxn30410): H2O + NAD => AMP + 2 H+ + Nicotinamide ribonucleotide. EC 3.6.1.22, 3.6.1.9; dG'0 -10.3 +/- 1.8 kcal/mol (dGPredictor); KEGG R00103; MetaCyc NADPYROPHOSPHAT-RXN; BiGG NADDP, NADDPe, NADDPp; Rhea 11800, 11801, 11802, 11803; also called NAD diphosphatase; NAD+ diphosphatase; NAD+ phosphohydrolase; NADH pyrophosphatase; obsolete duplicate of rxn00076, rxn20269, rxn33290, rxn38181
RXNBWI-18.d (rxn33290): H2O + NAD => AMP + 2 H+ + Nicotinamide ribonucleotide. EC 3.6.1.22, 3.6.1.9; dG'0 -10.3 +/- 1.8 kcal/mol (dGPredictor); KEGG R00103; MetaCyc NADPYROPHOSPHAT-RXN; BiGG NADDP, NADDPe, NADDPp; Rhea 11800, 11801, 11802, 11803; also called NAD diphosphatase; NAD+ diphosphatase; NAD+ phosphohydrolase; NADH pyrophosphatase; obsolete duplicate of rxn00076, rxn20269, rxn30410, rxn38181
NADPYROPHOSPHAT-RXN.e (rxn38181): H2O + NAD => AMP + 2 H+ + Nicotinamide ribonucleotide. EC 3.6.1.22, 3.6.1.9; dG'0 -10.3 +/- 1.8 kcal/mol (dGPredictor); KEGG R00103; MetaCyc NADPYROPHOSPHAT-RXN; BiGG NADDP, NADDPe, NADDPp; Rhea 11800, 11801, 11802, 11803; also called NAD diphosphatase; NAD+ diphosphatase; NAD+ phosphohydrolase; NADH pyrophosphatase; obsolete duplicate of rxn00076, rxn20269, rxn30410, rxn33290
Deoxyuridine Triphosphatase (rxn34041): H2O + dUTP <=> PPi + Deoxy-UMP. EC 3.6.1.23; not balanced as written (CPDFORMERROR)
nucleoside-5'-phosphoacylate acylhydrolase (rxn18185): H2O + P-Nitrophenyl-5-Nucleotides <=> H+ + PNP + Nucleoside-Monophosphates. EC 3.6.1.24; MetaCyc 3.6.1.24-RXN; also called nucleoside phosphoacylhydrolase
CDP-diacylglycerol phosphatidylhydrolase (rxn06041): H2O + CDP-diacylglycerol <=> CMP + 2 H+ + 1,2-diacyl-sn-glycerol 3-phosphate. EC 3.6.1.26; KEGG R01797; BiGG CDAPPA_EC; also called CDP-Diacylglycerol pyrophostatase (Ecoli); CDPdiacylglycerol phosphatidylhydrolase
CDP-Diacylglycerol pyrophostatase (n-C12:0) (rxn08199): H2O + CDP-1,2-didodecanoylglycerol <=> CMP + H+ + 1,2-didodecanoyl-sn-glycerol 3-phosphate. EC 3.6.1.26; BiGG CDAPPA120
CDP-Diacylglycerol pyrophostatase (n-C14:0) (rxn08200): H2O + CDP-1,2-ditetradecanoylglycerol <=> CMP + H+ + 1,2-ditetradecanoyl-sn-glycerol 3-phosphate. EC 3.6.1.26; BiGG CDAPPA140
CDP-Diacylglycerol pyrophostatase (n-C14:1) (rxn08201): H2O + CDP-1,2-ditetradec-7-enoylglycerol <=> CMP + H+ + 1,2-ditetradec-7-enoyl-sn-glycerol 3-phosphate. EC 3.6.1.26; BiGG CDAPPA141
CDP-Diacylglycerol pyrophostatase (n-C16:0) (rxn08202): H2O + CDP-1,2-dihexadecanoylglycerol <=> CMP + H+ + 1,2-dihexadecanoyl-sn-glycerol 3-phosphate. EC 3.6.1.26; BiGG CDAPPA160
CDP-Diacylglycerol pyrophostatase (n-C16:1) (rxn08203): H2O + CDP-1,2-dihexadec-9-enoylglycerol <=> CMP + H+ + 1,2-dihexadec-9-enoyl-sn-glycerol 3-phosphate. EC 3.6.1.26; BiGG CDAPPA161
CDP-Diacylglycerol pyrophostatase (n-C18:0) (rxn08204): H2O + CDP-1,2-dioctadecanoylglycerol <=> CMP + H+ + 1,2-dioctadecanoyl-sn-glycerol 3-phosphate. EC 3.6.1.26; BiGG CDAPPA180
CDP-Diacylglycerol pyrophostatase (n-C18:1) (rxn08205): H2O + CDP-1,2-dioctadec-11-enoylglycerol <=> CMP + H+ + 1,2-dioctadec-11-enoyl-sn-glycerol 3-phosphate. EC 3.6.1.26; BiGG CDAPPA181
CDAPPA_HP (rxn10964): H2O + CDP-DiacylglycerolHpspecific <=> CMP + 2 H+ + PhosphatidicacidHpspecific. EC 3.6.1.26; also called CDP-DiacylglycerolpyrophosphataseHpspecific; not balanced as written (CPDFORMERROR)
cytidine diphosphodiacylglycerol pyrophosphatase (rxn19268): H2O + CDPDIACYLGLYCEROL <=> CMP + 2 H+ + L-PHOSPHATIDATE. EC 3.6.1.26; MetaCyc CDPDIGLYPYPHOSPHA-RXN; also called CDP diacylglycerol hydrolase; CDP-diacylglycerol diphosphatase; CDP-diacylglycerol phosphatidylhydrolase
cytidine diphosphodiacylglycerol pyrophosphatase (rxn19269): H2O + CDPDIACYLGLYCEROL <=> CMP + 2 H+ + L-PHOSPHATIDATE. EC 3.6.1.26; MetaCyc CDPDIGLYPYPHOSPHA-RXN; also called CDP diacylglycerol hydrolase; CDP-diacylglycerol diphosphatase; CDP-diacylglycerol phosphatidylhydrolase; obsolete duplicate of rxn19268
undecaprenyl-diphosphate phosphohydrolase (rxn03901): H2O + Bactoprenyl diphosphate => Phosphate + H+ + Undecaprenylphosphate. EC 3.6.1.27; KEGG R05627; MetaCyc UNDECAPRENYL-DIPHOSPHATASE-RXN; BiGG UDCPDP; also called C55-isoprenyl diphosphatase; C55-isoprenyl pyrophosphatase; isoprenyl pyrophosphatase; undecaprenyl-diphosphatase
C55-isoprenyl pyrophosphatase (rxn27419): H2O + Bactoprenyl diphosphate => Phosphate + H+ + di-trans,poly-cis-Undecaprenyl phosphate. EC 3.6.1.27; dG'0 -6.7 +/- 1.5 kcal/mol (dGPredictor); KEGG R05627; MetaCyc UNDECAPRENYL-DIPHOSPHATASE-RXN; BiGG UDCPDPpp; Rhea 28094, 28095, 28096, 28097; also called C55-isoprenyl diphosphatase; isoprenyl pyrophosphatase; undecaprenyl-diphosphatase; undecaprenyl-diphosphate phosphohydrolase
C55-isoprenyl pyrophosphatase (rxn27420): H2O + Bactoprenyl diphosphate => Phosphate + H+ + di-trans,poly-cis-Undecaprenyl phosphate. EC 3.6.1.27; dG'0 -6.7 +/- 1.5 kcal/mol (dGPredictor); KEGG R05627; MetaCyc UNDECAPRENYL-DIPHOSPHATASE-RXN; BiGG UDCPDPpp; Rhea 28094, 28095, 28096, 28097; also called C55-isoprenyl diphosphatase; isoprenyl pyrophosphatase; undecaprenyl-diphosphatase; undecaprenyl-diphosphate phosphohydrolase; obsolete duplicate of rxn27419
Thiamin-triphosphate phosphohydrolase (rxn00439): H2O + Thiamin triphosphate => Phosphate + TPP + H+. EC 3.6.1.28; dG'0 -8.7 +/- 0.4 kcal/mol (eQuilibrator); KEGG R00618; MetaCyc THIAMIN-TRIPHOSPHATASE-RXN; Rhea 11744, 11745, 11746, 11747; also called thiamine-triphosphatase; thiamine-triphosphate phosphohydrolase
Thiamin-triphosphate phosphohydrolase (rxn32612): H2O + Thiamin triphosphate => Phosphate + TPP + H+. EC 3.6.1.28; dG'0 -8.7 +/- 0.4 kcal/mol (eQuilibrator); KEGG R00618; MetaCyc THIAMIN-TRIPHOSPHATASE-RXN; Rhea 11744, 11745, 11746, 11747; also called thiamine-triphosphatase; thiamine-triphosphate phosphohydrolase; obsolete duplicate of rxn00439, rxn32616
Thiamin-triphosphate phosphohydrolase (rxn32616): H2O + Thiamin triphosphate => Phosphate + TPP + H+. EC 3.6.1.28; dG'0 -8.7 +/- 0.4 kcal/mol (eQuilibrator); KEGG R00618; MetaCyc THIAMIN-TRIPHOSPHATASE-RXN; Rhea 11744, 11745, 11746, 11747; also called thiamine-triphosphatase; thiamine-triphosphate phosphohydrolase; obsolete duplicate of rxn00439, rxn32612
(S)-Lactate adenylohydrolase (rxn00135): H2O + P1,P2-Bis(5'-adenosyl) triphosphate => ADP + AMP + 2 H+. EC 3.6.1.29
P1,P3-bis(5'-adenosyl)-triphosphate adenylohydrolase (rxn00136): H2O + ApppA => ADP + AMP + 2 H+. EC 3.6.1.29; dG'0 -8.3 +/- 1.8 kcal/mol (dGPredictor); KEGG R00187; MetaCyc BIS5-ADENOSYL-TRIPHOSPHATASE-RXN; Rhea 13893, 13894, 13895, 13896; also called 1-P,3-P-bis(5'-adenosyl)-triphosphate adenylohydrolase; P1,P3-Bis(5'-adenosyl) triphosphate adenylohydrolase; bis(5'-adenosyl)-triphosphatase; diadenosine 5,5-P1,P3-triphosphatase
bis(5'-adenosyl)-triphosphatase (rxn35437): H2O + ApppA => ADP + AMP + 2 H+. EC 3.6.1.29; dG'0 -8.3 +/- 1.8 kcal/mol (dGPredictor); KEGG R00187; MetaCyc BIS5-ADENOSYL-TRIPHOSPHATASE-RXN; Rhea 13893, 13894, 13895, 13896; also called 1-P,3-P-bis(5'-adenosyl)-triphosphate adenylohydrolase; P1,P3-Bis(5'-adenosyl) triphosphate adenylohydrolase; P1,P3-bis(5'-adenosyl)-triphosphate adenylohydrolase; diadenosine 5,5-P1,P3-triphosphatase; obsolete duplicate of rxn00136
Decapase (rxn27975): H2O + 7-METHYLGUANOSINE-ETCETERA-POLYNUCLEOTID <=> 7-Methylguanosine 5'-phosphate + Polynucleotide-Holder. EC 3.6.1.30; also called M(7)G(5')pppN diphosphatase; m7G(5')pppN diphosphatase; not balanced as written (CPDFORMERROR)
Phosphoribosyl-ATP pyrophosphohydrolase (rxn02834): H2O + Phosphoribosyl-ATP => PPi + 2 H+ + Phosphoribosyl-AMP. EC 3.6.1.31; dG'0 -10.1 +/- 1.9 kcal/mol (dGPredictor); KEGG R04035; MetaCyc HISTPRATPHYD-RXN; BiGG HIS4_1, PRATPP; Rhea 22828, 22829, 22830, 22831; also called 1-(5-phosphoribosyl)-ATP diphosphohydrolase; phosphoribosyl-ATP diphosphatase; phosphoribosyl-ATP pyrophosphatase; phosphoribosyladenosine triphosphate pyrophosphatase
phosphoribosyl-ATP pyrophosphatase (rxn19898): H2O + Phosphoribosyl-ATP => PPi + 2 H+ + Phosphoribosyl-AMP. EC 3.6.1.31; dG'0 -10.1 +/- 1.9 kcal/mol (dGPredictor); KEGG R04035; MetaCyc HISTPRATPHYD-RXN; BiGG HIS4_1, PRATPP; Rhea 22828, 22829, 22830, 22831; also called 1-(5-phosphoribosyl)-ATP diphosphohydrolase; Phosphoribosyl-ATP pyrophosphohydrolase; phosphoribosyl-ATP diphosphatase; phosphoribosyladenosine triphosphate pyrophosphatase; obsolete duplicate of rxn02834
Phosphoribosyl-ATP Pyrophosphohydrolase (rxn33997): H2O + Phophoribosyl ATP <=> PPi + Phosphoribosyl-AMP. EC 3.6.1.31; not balanced as written (CPDFORMERROR)
P1,P4-bis(5'-adenosyl)-tetraphosphate nucleotidebisphosphohydrolase (rxn00095): H2O + AppppA => 2 ADP + 2 H+. EC 3.6.1.41; dG'0 -8.7 +/- 1.8 kcal/mol (dGPredictor); KEGG R00125; MetaCyc 3.6.1.41-RXN; BiGG AP4AH, AP4AHr; Rhea 24252, 24253, 24254, 24255; also called 1-P,4-P-bis(5'-nucleosyl)-tetraphosphate nucleosidebisphosphohydrolase; Ap4A hydrolase; Ap4A hydrolase, reversible; P1,P4-Bis(5'-nucleosyl)-tetraphosphate nucleotidebisphosphohydrolase
bis(5'-nucleosyl)-tetraphosphatase (symmetrical) (rxn35438): H2O + AppppA => 2 ADP + 2 H+. EC 3.6.1.41; dG'0 -8.7 +/- 1.8 kcal/mol (dGPredictor); KEGG R00125; MetaCyc 3.6.1.41-RXN; BiGG AP4AH, AP4AHr; Rhea 24252, 24253, 24254, 24255; also called 1-P,4-P-bis(5'-nucleosyl)-tetraphosphate nucleosidebisphosphohydrolase; Ap4A hydrolase; Ap4A hydrolase, reversible; P1,P4-Bis(5'-nucleosyl)-tetraphosphate nucleotidebisphosphohydrolase; obsolete duplicate of rxn00095
GDP phosphohydrolase (rxn00236): H2O + GDP => Phosphate + H+ + GMP. EC 3.6.1.42, 3.6.1.5, 3.6.1.6; dG'0 -6.5 +/- 1.5 kcal/mol (dGPredictor); KEGG R00328; MetaCyc GUANOSINE-DIPHOSPHATASE-RXN, NUCLEOSIDE-DIPHOSPHATASE-RXN; BiGG NDP3, NDP3g; Rhea 22156, 22157, 22158, 22159; also called GDPase; guanosine-diphosphatase; nucleoside-diphosphatase (GDP)
nucleoside-diphosphatase (GDP), Golgi (rxn30413): H2O + GDP => Phosphate + H+ + GMP. EC 3.6.1.42, 3.6.1.5, 3.6.1.6; dG'0 -6.5 +/- 1.5 kcal/mol (dGPredictor); KEGG R00328; MetaCyc GUANOSINE-DIPHOSPHATASE-RXN, NUCLEOSIDE-DIPHOSPHATASE-RXN; BiGG NDP3, NDP3g; Rhea 22156, 22157, 22158, 22159; also called GDP phosphohydrolase; GDPase; guanosine-diphosphatase; nucleoside-diphosphatase (GDP); obsolete duplicate of rxn00236
Dolichyl-diphosphate phosphohydrolase (rxn05913): H2O + Dolichyl diphosphate <=> Phosphate + 2 H+ + Dolichyl phosphate. EC 3.6.1.43; KEGG R01004; Rhea 14385, 14386, 14387, 14388; not balanced as written (MI:C:-55/H:-87|CI:1)
Dol-P-P phosphohydrolase (rxn19640): H2O + Dolichyl diphosphate => Phosphate + H+ + DOLICHOLP. EC 3.6.1.43; dG'0 -6.7 +/- 1.5 kcal/mol (dGPredictor); MetaCyc DOLICHYLDIPHOSPHATASE-RXN; also called dolichol diphosphatase; dolichyl diphosphate phosphohydrolase; dolichyl pyrophosphatase; dolichyl pyrophosphate phosphatase
DOLICHYLDIPHOSPHATASE-RXN.e (rxn38090): H2O + Dolichyl diphosphate => Phosphate + H+ + DOLICHOLP. EC 3.6.1.43; dG'0 -6.7 +/- 1.5 kcal/mol (dGPredictor); MetaCyc DOLICHYLDIPHOSPHATASE-RXN; also called Dol-P-P phosphohydrolase; dolichol diphosphatase; dolichyl diphosphate phosphohydrolase; dolichyl pyrophosphatase; obsolete duplicate of rxn19640
Oligosaccharide-diphosphodolichol phosphodolichohydrolase (rxn06632): H2O + Oligosaccharide-PP-Dol <=> H+ + Dolichyl phosphate + Oligosaccharide phosphate. EC 3.6.1.44; KEGG R04272; not balanced as written (MI:C:72/H:120/O:60/R:-1|CI:-1)
oligosaccharide-diphosphodolichol pyrophosphatase (rxn18186): H2O + OLIGOSACCHARIDE-DIPHOSPHODOLICHOL <=> 2 H+ + Oligosaccharide phosphate + DOLICHOLP. EC 3.6.1.44; MetaCyc 3.6.1.44-RXN; also called oligosaccharide-diphosphodolichol diphosphatase; oligosaccharide-diphosphodolichol phosphodolichohydrolase; not balanced as written (MI:C:88/H:147/N:2/O:70/R:-1)
unnamed reaction (rxn41670): H2O + CPD-18076 <=> 2 H+ + Oligosaccharide phosphate + DOLICHOLP. EC 3.6.1.44; MetaCyc 3.6.1.44-RXN
UDP-glucose glucophosphohydrolase (rxn00212): H2O + UDP-glucose => 2 H+ + Glucose-1-phosphate + UMP. EC 3.6.1.45, 3.6.1.8, 3.6.1.9; dG'0 -10.1 +/- 1.6 kcal/mol (dGPredictor); KEGG R00287; BiGG UDPGPpp; Rhea 29555, 29556, 29557, 29558; also called UDPglucose pyrophosphohydrolase
UDP-sugar sugarphosphohydrolase (rxn06548): H2O + UDP-sugar <=> UMP + beta-L-Aldose 1-phosphate. EC 3.6.1.45; KEGG R03986; not balanced as written (CPDFORMERROR)
UDP-N-acetyl-D-galactosamine pyrophosphohydrolase (periplasm) (rxn09340): H2O + UDP-N-acetyl-D-galactosamine => 2 H+ + UMP + N-Acetyl-D-galactosamine 1-phosphate. EC 3.6.1.45; BiGG UACGALPpp; also called UDP-N-acetyl-D-galactosamine pyrophosphohydrolase
UDP-N-acetyl-D-glucosamine pyrophosphohydrolase (periplasm) (rxn09341): H2O + UDP-N-acetylglucosamine => 2 H+ + UMP + N-Acetyl-D-glucosamine1-phosphate. EC 3.6.1.45; BiGG UACGAMPpp; also called UDP-N-acetyl-D-glucosamine pyrophosphohydrolase
UDPgalactose pyrophosphohydrolase (rxn09348): H2O + UDP-galactose => 2 H+ + UMP + D-Galactose 1-phosphate. EC 3.6.1.45; BiGG UDPGALPpp
UDP-D-glucuronate pyrophosphohydrolase (periplasm) (rxn09355): H2O + UDPglucuronate <=> H+ + UMP + D-Glucuronate 1-phosphate. EC 3.6.1.45; BiGG UGLCURPpp; also called UDP-D-glucuronate pyrophosphohydrolase
UDP-sugar sugarphosphohydrolase (rxn27416): H2O + UDP-sugar <=> H+ + UMP + Alpha-D-aldose-1-phosphates. EC 3.6.1.45; MetaCyc UDPSUGARHYDRO-RXN; also called UDP-sugar diphosphatase; UDP-sugar hydrolase; UDP-sugar pyrophosphatase; nucleosidediphosphate-sugar diphosphatase
UDP-sugar sugarphosphohydrolase (rxn27417): H2O + UDP-sugar <=> H+ + UMP + Alpha-D-aldose-1-phosphates. EC 3.6.1.45; MetaCyc UDPSUGARHYDRO-RXN; also called UDP-sugar diphosphatase; UDP-sugar hydrolase; UDP-sugar pyrophosphatase; nucleosidediphosphate-sugar diphosphatase; obsolete duplicate of rxn27416
UDPglucose pyrophosphohydrolase (rxn29978): H2O + UDP-glucose => 2 H+ + Glucose-1-phosphate + UMP. EC 3.6.1.45, 3.6.1.8, 3.6.1.9; dG'0 -10.1 +/- 1.6 kcal/mol (dGPredictor); KEGG R00287; BiGG UDPGPpp; Rhea 29555, 29556, 29557, 29558; also called UDP-glucose glucophosphohydrolase; obsolete duplicate of rxn00212
UDP-sugar diphosphatase (rxn38996): H2O + UDP-galactose => 2 H+ + Glucose-1-phosphate + UMP. EC 3.6.1.45; dG'0 -10.8 +/- 1.6 kcal/mol (dGPredictor); also called Nucleosidediphosphate-sugar diphosphatase; Nucleosidediphosphate-sugar pyrophosphatase; UDP-sugar hydrolase; UDP-sugar pyrophosphatase
UDP-sugar diphosphatase (rxn38997): H2O + UDP-GLUCOSE => 2 H+ + Glucose-1-phosphate + UMP. EC 3.6.1.45; dG'0 -9.3 +/- 1.8 kcal/mol (dGPredictor); also called Nucleosidediphosphate-sugar diphosphatase; Nucleosidediphosphate-sugar pyrophosphatase; UDP-sugar hydrolase; UDP-sugar pyrophosphatase
5-Diphosphoinositol pentakisphosphate diphosphohydrolase (rxn04030): H2O + 5-PP-InsP5 => Phosphate + H+ + Phytate. EC 3.6.1.52; KEGG R05779; MetaCyc RXN-10964; BiGG PMI12346PH; Rhea 22384, 22385, 22386, 22387; also called 5-diphosphoinositol-1,2,3,4,6-pentakisphosphate diphosphohydrolase
diphospho-myo-inositol-polyphosphate diphosphohydrolase (rxn06967): H2O + Diphospho-myo-inositol polyphosphate <=> Phosphate + myo-Inositol polyphosphate. EC 3.6.1.52; KEGG R05777; not balanced as written (CPDFORMERROR)
diphospho-myo-inositol-polyphosphate diphosphohydrolase (rxn18187): H2O + Pyrophosphate-inositol-phosphates <=> Phosphate + Myo-inositol-polyphosphates. EC 3.6.1.52; MetaCyc 3.6.1.52-RXN; also called DIPP; diphosphoinositol-polyphosphate diphosphatase; diphosphoinositol-polyphosphate phosphohydrolase; not balanced as written (CPDFORMERROR)
RXN-10963.c (rxn21266): H2O + DIPHOSPHO-1D-MYO-INOSITOL-TETRAKISPHOSPH => Phosphate + 2 H+ + Inositol 1,3,4,5,6-pentakisphosphate. EC 3.6.1.52; dG'0 -9.3 +/- 0.7 kcal/mol (eQuilibrator); MetaCyc RXN-10963
RXN-10965.c (rxn21268): H2O + 1,5-bisdiphosphoinositol-1D-myo-inositol (2,3,4,6)tetrakisphosphate => Phosphate + 2 H+ + 5-PP-InsP5. EC 3.6.1.52; dG'0 -9.3 +/- 0.7 kcal/mol (eQuilibrator); MetaCyc RXN-10965
RXN-10975.c (rxn21275): H2O + 1,5-bisdiphosphoinositol-1D-myo-inositol (2,3,4,6)tetrakisphosphate => Phosphate + 2 H+ + 1-Diphosinositol pentakisphosphate. EC 3.6.1.52; dG'0 -9.3 +/- 0.7 kcal/mol (eQuilibrator); MetaCyc RXN-10975
RXN-10976.c (rxn21276): H2O + 3,5-bisdiphosphoinositol-1D-myo-inositol (2,3,4,6)tetrakisphosphate => Phosphate + 2 H+ + 3-PP-InsP5. EC 3.6.1.52; dG'0 -9.3 +/- 0.7 kcal/mol (eQuilibrator); MetaCyc RXN-10976; Rhea 56312, 56313, 56314, 56315
RXN-10977.c (rxn21277): H2O + 1-Diphosinositol pentakisphosphate => Phosphate + H+ + Phytate. EC 3.6.1.52; MetaCyc RXN-10977
RXN-10978.c (rxn21278): H2O + 3-PP-InsP5 => Phosphate + H+ + Phytate. EC 3.6.1.52; MetaCyc RXN-10978
CDP-choline phosphohydrolase (rxn16380): H2O + CDPcholine => CMP + 2 H+ + Phosphocholine. EC 3.6.1.53; dG'0 -10.3 +/- 1.8 kcal/mol (dGPredictor); KEGG R09538; MetaCyc RXN-9614; Rhea 32487, 32488, 32489, 32490; also called ADPRibase-Mn; Mn2+-dependent ADP-ribose/CDP-alcohol diphosphatase; Mn2+-dependent ADP-ribose/CDP-alcohol pyrophosphatase
UDP-2,3-bis[(3R)-3-hydroxymyristoyl]-alpha-D-glucosamine 2,3-bis[(3R)-3-hydroxymyristoyl]-beta-D-glucosaminyl 1-phosphate phosphohydrolase (rxn03130): H2O + UDP-2,3-bis(3-hydroxytetradecanoyl)glucosamine => 2 H+ + UMP + Lipid X. EC 3.6.1.54; KEGG R04549; MetaCyc LIPIDXSYNTHESIS-RXN; Rhea 25213, 25214, 25215, 25216; also called UDP-2,3-bis(3-hydroxytetradecanoyl)glucosamine diphosphatase; UDP-2,3-diacylglucosamine diphosphatase; UDP-2,3-diacylglucosamine hydrolase; UDP-2,3-diacylglucosamine pyrophosphatase
UDP-2,3-diacylglucosamine pyrophosphatase (rxn20046): H2O + UDP-2,3-bis(3-hydroxytetradecanoyl)glucosamine => 2 H+ + UMP + Lipid X. EC 3.6.1.54; KEGG R04549; MetaCyc LIPIDXSYNTHESIS-RXN; Rhea 25213, 25214, 25215, 25216; also called UDP-2,3-bis(3-hydroxytetradecanoyl)glucosamine diphosphatase; UDP-2,3-bis[(3R)-3-hydroxymyristoyl]-alpha-D-glucosamine 2,3-bis[(3R)-3-hydroxymyristoyl]-beta-D-glucosaminyl 1-phosphate phosphohydrolase; UDP-2,3-diacylglucosamine diphosphatase; UDP-2,3-diacylglucosamine hydrolase; obsolete duplicate of rxn03130
8-oxo-dGTP diphosphohydrolase (rxn16673): H2O + 8-Oxo-dGTP => PPi + 8-Oxo-dGMP. EC 3.6.1.55; KEGG R09832; MetaCyc RXN-11396; Rhea 31575, 31576, 31577, 31578
MutT (rxn21779): H2O + 8-oxo-7,8-dihydro-2'-dGTP => PPi + 8-Oxo-dGMP. EC 3.6.1.55; MetaCyc RXN-11396; also called 7,8-dihydro-8-oxo-dGTP pyrophosphohydrolase; 7,8-dihydro-8-oxoguanine triphosphatase; 8-oxo-dGTP diphosphatase; 8-oxo-dGTP diphosphohydrolase
2-hydroxy-dATP diphosphohydrolase (rxn16674): H2O + 2-Hydroxy-dATP => PPi + H+ + 2-Hydroxy-dAMP. EC 3.6.1.56; dG'0 -9.5 +/- 1.6 kcal/mol (dGPredictor); KEGG R09833; Rhea 31583, 31584, 31585, 31586
2-hydroxy-dATP diphosphohydrolase (rxn18184): H2O + 2-hydroxy-dATP => PPi + H+ + 2-Hydroxy-dAMP. EC 3.6.1.56; dG'0 -9.5 +/- 1.6 kcal/mol (dGPredictor); MetaCyc 3.6.1.19-RXN, RXN-12815, RXN0-6957; also called (2'-deoxy) ribonucleoside 5'-triphosphate pyrophosphohydrolase; 2-hydroxy-dATP diphosphatase; MTH1; MTH2
UDP-2,4-bis(acetamido)-2,4,6-trideoxy-beta-L-altropyranose hydrolase (rxn16675): H2O + UDP-2,4-bis(acetamido)-2,4,6-trideoxy-beta-L-altropyranose => UDP + H+ + 2,4-Bis(acetamido)-2,4,6-trideoxy-beta-L-altropyranose. EC 3.6.1.57; dG'0 -5.2 +/- 0.4 kcal/mol (eQuilibrator); KEGG R09834; Rhea 31803, 31804, 31805, 31806
Cj1312 (rxn20798): H2O + UDP-2,4-bis(acetylamino)-2,4,6-trideoxy-beta-L-altropyranose => UDP + H+ + 2,4-bis(acetylamino)-2,4,6-trideoxy-beta-L-altropyranose. EC 3.6.1.57; dG'0 -5.2 +/- 0.4 kcal/mol (eQuilibrator); MetaCyc RXN-10001; also called PseG; UDP-2,4-bis(acetamido)-2,4,6-trideoxy-beta-L-altropyranose hydrolase; UDP-2,4-diacetamido-2,4,6-trideoxy-beta-L-altropyranose hydrolase; UDP-6-deoxy-AltdiNAc hydrolase
8-oxo-dGDP phosphohydrolase (rxn16716): H2O + 8-Oxo-dGDP => Phosphate + 8-Oxo-dGMP. EC 3.6.1.58; KEGG R09877; MetaCyc RXN-12816; Rhea 32063, 32064, 32065, 32066; also called 8-oxo-dGDP phosphatase
m7G5'ppp5'N m7GMP phosphohydrolase (rxn06668): H2O + 7-Methylguanosine 5'-triphospho-5'-polynucleotide <=> 7-Methylguanosine 5'-phosphate + Polynucleotide. EC 3.6.1.59; KEGG R04368; also called 7-Methylguanosine 5'-triphospho-5'-polynucleotide; not balanced as written (MI:H:-1/O:-6/P:-2|CI:1)
R09878 (rxn16717): H2O + 7-Methylguanosine 5'-diphosphate => Phosphate + H+ + 7-Methylguanosine 5'-phosphate. EC 3.6.1.59; dG'0 -4.4 +/- 2.1 kcal/mol (dGPredictor); KEGG R09878; MetaCyc RXN-12818; also called m7GpppX diphosphatase
m7GpppX diphosphatase (rxn23194): H2O + m7G5-pppR-mRNAs <=> 2 H+ + 7-Methylguanosine 5'-phosphate + mRNAs-with-5-diphosphate. EC 3.6.1.59; MetaCyc RXN-12826; not balanced as written (MI:C:-5/H:-6/O:-6/P:-1/R:-1|CI:2)
unnamed reaction (rxn41044): H2O + m7G5-pppR-mRNAs <=> H+ + 7-Methylguanosine 5'-phosphate + CPD-8630. EC 3.6.1.59; MetaCyc RXN-12826; not balanced as written (MI:O:-1)
P1,P6-bis(5'-adenosyl)hexaphosphate nucleotidohydrolase (AMP-forming) (rxn16719): H2O + P1,P6-Bis(5'-adenosyl)hexaphosphate => AMP + 2 H+ + Adenosine 5'-pentaphosphate. EC 3.6.1.60; dG'0 -8.3 +/- 1.8 kcal/mol (dGPredictor); KEGG R09881; MetaCyc RXN-10967; Rhea 32047, 32048, 32049, 32050; also called diadenosine hexaphosphate hydrolase (AMP-forming)
P1,P5-bis(5'-adenosyl)pentaphosphate nucleotidohydrolase (AMP-forming) (rxn16720): H2O + Bis(5'-adenosyl) pentaphosphate => AMP + 2 H+ + Adenosine tetraphosphate. EC 3.6.1.60; dG'0 -8.3 +/- 1.8 kcal/mol (dGPredictor); KEGG R09882; MetaCyc RXN-10774; Rhea 32051, 32052, 32053, 32054; also called diadenosine hexaphosphate hydrolase (AMP-forming)
P1,P5-bis(5'-adenosyl)pentaphosphate nucleotidohydrolase (ATP-forming) (rxn08137): H2O + Bis(5'-adenosyl) pentaphosphate => ATP + ADP + 2 H+. EC 3.6.1.61; dG'0 -8.7 +/- 1.8 kcal/mol (dGPredictor); KEGG R09880; MetaCyc RXN-10966; BiGG AP5AH; Rhea 30527, 30528, 30529, 30530; also called Ap5A hydrolase; diadenosine hexaphosphate hydrolase (ATP-forming)
P1,P6-bis(5'-adenosyl)hexaphosphate nucleotidohydrolase (ATP-forming) (rxn16718): H2O + P1,P6-Bis(5'-adenosyl)hexaphosphate => 2 ATP + 2 H+. EC 3.6.1.61; dG'0 -8.7 +/- 1.8 kcal/mol (dGPredictor); KEGG R09879; MetaCyc RXN-12819; Rhea 32043, 32044, 32045, 32046; also called diadenosine hexaphosphate hydrolase (ATP-forming)
m7GpppN-mRNA hydrolase (rxn23193): H2O + m7G5-pppR-mRNAs <=> 2 H+ + 7-Methylguanosine 5'-diphosphate + mRNAs-with-5-monophosphate. EC 3.6.1.62; MetaCyc RXN-12817; not balanced as written (MI:C:-5/H:-6/O:-6/P:-1/R:-1|CI:2)
unnamed reaction (rxn42345): H2O + m7G5-pppR-mRNAs <=> 2 H+ + 7-Methylguanosine 5'-diphosphate + 5-P-purine-mRNAs. EC 3.6.1.62; MetaCyc RXN-12817
RXN0-6733.c (rxn26457): H2O + RPnTP => PPi + H+ + PRPn. EC 3.6.1.63; dG'0 -9.9 +/- 1.5 kcal/mol (dGPredictor); KEGG R10186; MetaCyc RXN0-6733; Rhea 34683, 34684, 34685, 34686; also called alpha-D-ribose-1-methylphosphonate-5-triphosphate diphosphohydrolase
RXN0-6733.p (rxn26458): H2O + RPnTP => PPi + H+ + PRPn. EC 3.6.1.63; dG'0 -9.9 +/- 1.5 kcal/mol (dGPredictor); KEGG R10186; MetaCyc RXN0-6733; Rhea 34683, 34684, 34685, 34686; also called alpha-D-ribose-1-methylphosphonate-5-triphosphate diphosphohydrolase; obsolete duplicate of rxn26457
unnamed reaction (rxn41248): H2O + 5-triphospho-alpha-D-ribosyl-1-(2-N-acetamidomethylphosphonate) => PPi + H+ + 1-(2-N-acetamidomethylphosphonato) 5-phospho-alpha-D-ribose. EC 3.6.1.63; dG'0 -9.5 +/- 1.6 kcal/mol (dGPredictor); MetaCyc RXN-17955
deoxyinosine diphosphate phosphatase (rxn40093): H2O + dIDP => Phosphate + H+ + dIMP. EC 3.6.1.64; dG'0 -6.5 +/- 1.5 kcal/mol (dGPredictor); KEGG R10235; MetaCyc RXN-14004; Rhea 35211, 35212, 35213, 35214